a [tubulin]-(alpha-glutamyl-gamma-L-glutamyl)-L-glutamate (cpd45347) in ModelSEED biochemistry

formula C15H19N3O9R2, charge -2; SMILES *[NH2+][C@@H](CCC(=O)N[C@@H](CCC(=O)[O-])C(=O)N[C@@H](CCC(=O)[O-])C(=O)[O-])C(*)=O

MetaCyc Tubulin-a-Glu-g-Glu-Glu

Formed in:
- ATP + L-Glutamate + gamma-L-glutamyl-L-glutamate residue <=> ADP + Phosphate + H+ + a [tubulin]-(alpha-glutamyl-gamma-L-glutamyl)-L-glutamate (rxn58922)
Consumed in:
- ATP + L-Glutamate + a [tubulin]-(alpha-glutamyl-gamma-L-glutamyl)-L-glutamate <=> ADP + Phosphate + H+ + a  [tubulin]-(gamma-(poly-alpha-L-glutamyl)-L-glutamyl)-L-glutamate (rxn59901)